# glucuronyl/N-acetylglucosaminyl transferase EXT1
KEGG ortholog K02366
Symbol: EXT1
EC: 2.4.1.224, 2.4.1.225

Reactions catalysed
UDP-D-glucuronate + G00162 <=> UDP + G00163 (R05935)
G00164 + UDP-D-glucuronate <=> G00165 + UDP (R10138)
G00165 + UDP-N-acetyl-D-glucosamine <=> G13062 + UDP (R10139)

Pathways
Glycosaminoglycan biosynthesis - heparan sulfate / heparin (map00534)
Metabolic pathways (map01100)

Modules
Glycosaminoglycan biosynthesis, heparan sulfate backbone (M00059)

Diseases
Multiple exostoses (H00122)
Heparan sulfate proteoglycan gene defects (H00493)
Trichorhinophalangeal syndrome (H00977)
Chondrosarcoma (H02902)

Functional classification
KEGG Orthology (KO) > Brite Hierarchies > Protein families: metabolism > Glycosyltransferases
Enzymes > 2. Transferases > 2.4  Glycosyltransferases > 2.4.1  Hexosyltransferases > 2.4.1.224  glucuronosyl-N-acetylglucosaminyl-proteoglycan 4-alpha-N-acetylglucosaminyltransferase
Enzymes > 2. Transferases > 2.4  Glycosyltransferases > 2.4.1  Hexosyltransferases > 2.4.1.225  N-acetylglucosaminyl-proteoglycan 4-beta-glucuronosyltransferase
Glycosyltransferases > Glycan extension > O-Glycan
Glycosyltransferase reactions [br08203.html] > N-Acetylglucosaminyltransferase reactions
Glycosyltransferase reactions [br08203.html] > Glucuronyltransferase reactions

Genes in model organisms
Homo sapiens (human): EXT1
Mus musculus (house mouse): Ext1
Drosophila melanogaster (fruit fly): ttv
Caenorhabditis elegans (nematode): rib-1
Rattus norvegicus (rat): Ext1
Danio rerio (zebrafish): 101885478, ext1a, ext1b, ext1c

Cross-references
GO: 0050508 0050509
CAZy: GT47 GT64

References
Bellaiche Y et al. Tout-velu is a Drosophila homologue of the putative tumour suppressor EXT-1 and is needed for Hh diffusion. Nature 394:85-8 (1998) PMID:9665133
